Farnesyl diphosphate biosynthesis in Capsicum annuum (Capsicum pepper)

Class: Isoprenoid biosynthesis

Sub-pathway: farnesyl diphosphate from geranyl diphosphate and isopentenyl diphosphate
Step 1 of 1: Geranylgeranyl pyrophosphate synthase, chloroplastic, gene GGPS1, UniProt P80042, EC 2.5.1.-, 2.5.1.1, 2.5.1.29, 2.5.1.10
  isopentenyl diphosphate + dimethylallyl diphosphate = (2E)-geranyl diphosphate + diphosphate [RHEA:22408] PMID:1303794
  isopentenyl diphosphate + (2E)-geranyl diphosphate = (2E,6E)-farnesyl diphosphate + diphosphate [RHEA:19361] PMID:1303794
  isopentenyl diphosphate + (2E,6E)-farnesyl diphosphate = (2E,6E,10E)-geranylgeranyl diphosphate + diphosphate [RHEA:17653] PMID:1303794
  Cofactors: Mg(2+)
  Location: Plastid, chloroplast
  Function: Catalyzes the trans-addition of the three molecules of IPP onto DMAPP to form geranylgeranyl pyrophosphate.
  Evidence for the pathway: experimental (PMID:1303794)
